MNXR193719: reaction in the MetaNetX namespace

Reaction: UDP + beta-D-Gal-(1->4)-beta-D-Gal-(1->4)-[beta-D-GlcNAc-(1->2)]-beta-D-Glc-(1->3)-alpha-D-GalNAc-PP-Und + H(+) = UDP-alpha-D-galactose + beta-D-Gal-(1->4)-[beta-D-GlcNAc-(1->2)]-beta-D-Glc-(1->3)-alpha-D-GalNAc-PP-Und
Mass and charge balanced.
Compounds:
- UDP (MNXM1102128; chebi:58223), C9H11N2O12P2, charge -3, SMILES O=C1C=CN([C@@H]2O[C@H](COP(=O)([O-])OP(=O)([O-])[O-])[C@@H](O)[C@H]2O)C(=O)N1
- beta-D-Gal-(1->4)-beta-D-Gal-(1->4)-[beta-D-GlcNAc-(1->2)]-beta-D-Glc-(1->3)-alpha-D-GalNAc-PP-Und (MNXM1132638; metacycM:CPD-23918), C89H146N2O32P2, charge -2, SMILES CC(=O)N[C@H]1[C@H](O[C@H]2[C@H](O[C@H]3[C@@H](O)[C@@H](CO)O[C@H](OP(=O)([O-])OP(=O)([O-])OC/C=C(/C)CC/C=C(/C)CC/C=C(/C)CC/C=C(/C)CC/C=C(/C)CC/C=C(/C)CC/C=C(/C)CC/C=C(/C)CC/C=C(\C)CC/C=C(\C)CCC=C(C)C)[C@@H]3NC(C)=O)O[C@H](CO)[C@@H](O[C@@H]3O[C@H](CO)[C@H](O[C@@H]4O[C@H](CO)[C@H](O)[C@H](O)[C@H]4O)[C@H](O)[C@H]3O)[C@@H]2O)O[C@H](CO)[C@@H](O)[C@@H]1O
- H(+) (MNXM1; mnx:PROTON), H, charge 1, SMILES [H+]
- UDP-alpha-D-galactose (MNXM1104754; chebi:66914), C15H22N2O17P2, charge -2, SMILES O=C1C=CN([C@@H]2O[C@H](COP(=O)([O-])OP(=O)([O-])O[C@H]3O[C@H](CO)[C@H](O)[C@H](O)[C@H]3O)[C@@H](O)[C@H]2O)C(=O)N1
- beta-D-Gal-(1->4)-[beta-D-GlcNAc-(1->2)]-beta-D-Glc-(1->3)-alpha-D-GalNAc-PP-Und (MNXM1132637; metacycM:CPD-23917), C83H136N2O27P2, charge -2, SMILES CC(=O)N[C@H]1[C@H](O[C@H]2[C@H](O[C@H]3[C@@H](O)[C@@H](CO)O[C@H](OP(=O)([O-])OP(=O)([O-])OC/C=C(/C)CC/C=C(/C)CC/C=C(/C)CC/C=C(/C)CC/C=C(/C)CC/C=C(/C)CC/C=C(/C)CC/C=C(/C)CC/C=C(\C)CC/C=C(\C)CCC=C(C)C)[C@@H]3NC(C)=O)O[C@H](CO)[C@@H](O[C@@H]3O[C@H](CO)[C@H](O)[C@H](O)[C@H]3O)[C@@H]2O)O[C@H](CO)[C@@H](O)[C@@H]1O
EC numbers: 2.4.1

The same reaction in each source database:
- MetaCyc RXN-22187: UDP-alpha-D-galactose + beta-D-Gal-(1->4)-[beta-D-GlcNAc-(1->2)]-beta-D-Glc-(1->3)-alpha-D-GalNAc-PP-Und => UDP + beta-D-Gal-(1->4)-beta-D-Gal-(1->4)-[beta-D-GlcNAc-(1->2)]-beta-D-Glc-(1->3)-alpha-D-GalNAc-PP-Und + H+
